vicenistatin biosynthetic gene cluster from Streptomyces halstedii (MIBiG BGC0000167)

Organism: Streptomyces halstedii (NCBI taxon 1944)
Biosynthetic class: PKS
Locus: AB086653.1
Annotation: completeness unknown, quality questionable.

Compounds
vicenistatin: C30H48N2O4, 500.3614 Da; SMILES CN[C@H]1[C@@H](O)C[C@H](OC2C\C=C(C)\C\C(C)=C\C=C\CCC(C)CNC(=O)\C=C\C=C\C2C)O[C@@H]1C; bioactivity: cytotoxic; database ids npatlas:NPA017222, pubchem:6438888

Genes, in cluster order
vinR1 (BAD08354.1; 122 aa, - strand): putative transcriptional activator. predicted role: regulatory
vinA (BAD08355.1; 355 aa, + strand): dTDP-glucose synthase. predicted role: biosynthetic, additional; domains NTP_transf_3
vinB (BAD08356.1; 323 aa, + strand): dTDP-glucose 4,6-dehydratase. predicted role: biosynthetic, additional; domain order NAD_binding_4
vinC (BAD08357.1; 419 aa, + strand): glycosyltransferase. predicted role: biosynthetic, additional; domains MGT
vinP2 (BAD08358.1; 2260 aa, + strand): polyketide synthase modules 4. predicted role: biosynthetic; domain order PKS_Docking_Nterm - PKS_KS(Modular-KS) - PKS_AT - PKS_DH - PKS_ER - PKS_KR - ACP - PKS_Docking_Cterm
vinP3 (BAD08359.1; 3362 aa, + strand): polyketide synthase modules 5-6. predicted role: biosynthetic; domain order PKS_Docking_Nterm - PKS_KS(Modular-KS) - PKS_AT - PKS_DH - PKS_KR - PKS_PP - PKS_KS(Modular-KS) - PKS_AT - PKS_KR - PKS_PP - PKS_Docking_Cterm
vinP4 (BAD08360.1; 3808 aa, + strand): polyketide synthase modules 7-8. predicted role: biosynthetic; domain order PKS_Docking_Nterm - PKS_KS(Modular-KS) - PKS_AT - PKS_DH - PKS_KR - ACP - PKS_KS(Modular-KS) - PKS_AT - PKS_DH - PKS_KR - PKS_PP - Thioesterase
vinG (BAD08361.1; 236 aa, - strand): N-methyltransferase. predicted role: biosynthetic, additional
vinF (BAD08362.1; 385 aa, - strand): aminotransferase. predicted role: biosynthetic, additional; domain order Aminotran_1_2
vinD (BAD08363.1; 489 aa, + strand): dTDP-4-keto-6-deoxyglucose 2,3-dehydratase
vinE (BAD08364.1; 328 aa, + strand): dTDP-4-keto-6-deoxyhexose 2,3-reductase. predicted role: biosynthetic, additional
vinH (BAD08365.1; 165 aa, + strand): glutamate mutase S-chain
vinI (BAD08366.1; 469 aa, + strand): glutamate mutase E-chain
vinJ (BAD08367.1; 299 aa, + strand): proline iminopeptidase. predicted role: biosynthetic, additional; domains PF00561, Abhydrolase_6
vinK (BAD08368.1; 327 aa, + strand): malonyl-CoA-[acyl-carrier-protein] transacylase. predicted role: biosynthetic, additional; domain order PKS_AT
vinL (BAD08369.1; 82 aa, + strand): acyl-carrier-protein. predicted role: biosynthetic, additional; domain order PP-binding
vinM (BAD08370.1; 524 aa, + strand): non-ribosomal peptide synthetase. predicted role: biosynthetic, additional; domain order AMP-binding
vinN (BAD08371.1; 478 aa, + strand): non-ribosomal peptide synthetase. predicted role: biosynthetic, additional; domain order AMP-binding
vinO (BAD08372.1; 414 aa, + strand): decarboxylase. predicted role: biosynthetic, additional; domains Orn_DAP_Arg_deC, Orn_Arg_deC_N
vinP1 (BAD08373.1; 5826 aa, + strand): polyketide synthase modules 1-3. predicted role: biosynthetic; domain order PKS_PP - PKS_KS(Modular-KS) - PKS_AT - PKS_DH - PKS_ER - PKS_KR - PKS_PP - PKS_KS(Modular-KS) - PKS_AT - PKS_DH - PKS_KR - PKS_PP - PKS_KS(Modular-KS) - PKS_AT - PKS_DH - PKS_KR - PKS_PP - PKS_Docking_Cterm

References: PMID 15112997